MNXR105997: Major Facilitator (Mfs)

Reaction: pyruvate [side 1] + formate [side 2] = pyruvate [side 2] + formate [side 1]
Mass and charge balanced. Transport between compartments.
Compounds:
- pyruvate (MNXM23; chebi:15361), C3H3O3, charge -1, SMILES CC(=O)C(=O)[O-]
- formate (MNXM39; chebi:15740), CHO2, charge -1, SMILES [H]C(=O)[O-]
EC numbers: 2.A.1.13.1

The same reaction in each source database:
- BiGG r2095 (Major Facilitator (Mfs)): Pyruvate [cytosol] + Formate [extracellular] = Formate [cytosol] + Pyruvate [extracellular]
- VMH r2095: Formate [cytosol] + Pyruvate [extracellular] => Pyruvate [cytosol] + Formate [extracellular]
